superpathway of L-homoserine and L-methionine biosynthesis

Organisms with evidence: Corynebacterium glutamicum ATCC 13032, Bacillus subtilis, Escherichia coli str. K-12 substr. MG1655, Methanocaldococcus jannaschii, Arabidopsis thaliana, Halomonas elongata DSM 2581, Vibrio cholerae, Saccharomyces cerevisiae, Helicobacter pylori 26695, Corynebacterium striatum, Solanum tuberosum, Catharanthus roseus, Methanothermobacter thermautotrophicus, Homo sapiens, Rattus norvegicus, Phaeobacter inhibens
Source: MetaCyc
The source copy stores no step order; order and directions below are inferred from shared metabolites.

Reactions in order:
1. L-aspartate + ATP => L-aspartyl-4-phosphate + ADP (EC 2.7.2.4; ASPARTATEKIN-RXN)
   enzyme: aspartokinase [Corynebacterium glutamicum], encoded by lysCβ (Cgl0251)
   enzyme: aspartate kinase I [Bacillus subtilis], encoded by dapG (BSU16760); inhibited by meso-diaminopimelate; located in cytosol
   enzyme: aspartate kinase [Escherichia coli], encoded by thrA (b0002); activated by L-homoserine; inhibited by L-threonine (competitive), L-lysine
   enzyme: aspartate kinase [Methanocaldococcus jannaschii], encoded by MJ0571; cofactors: Mg2+; inhibited by L-threonine (competitive)
   enzyme: aspartate kinase [Escherichia coli], encoded by lysC (b4024); inhibited by L-lysine (allosteric), S-(2-aminoethyl)-L-cysteine, L-leucine; located in cytosol
   enzyme: aspartate kinase [Escherichia coli], encoded by metL (b3940); located in cytosol
   enzyme: aspartate kinase [Arabidopsis thaliana], encoded by AK3 (At3g02020)
   enzyme: aspartate kinase II [Bacillus subtilis], encoded by lysCβ (BSU28470); activated by ammonium, K+; inhibited by L-lysine (noncompetitive)
   enzyme: aspartokinase [Halomonas elongata DSM 2581], encoded by lysC (E1V8H0)
   enzyme: aspartate kinase III [Bacillus subtilis], encoded by yclM (BSU03790); activated by L-threonine (allosteric); inhibited by L-lysine (noncompetitive)
2. L-aspartyl-4-phosphate + NADPH + H+ <=> L-aspartate 4-semialdehyde + phosphate + NADP+ (EC 1.2.1.11; ASPARTATE-SEMIALDEHYDE-DEHYDROGENASE-RXN)
   enzyme: aspartate-semialdehyde dehydrogenase [Methanocaldococcus jannaschii], encoded by asd (MJ0205)
   enzyme: aspartate semialdehyde dehydrogenase [Arabidopsis thaliana], encoded by AT1G14810 (Q8VYI4)
   enzyme: aspartate-β-semialdehyde dehydrogenase [Vibrio cholerae], encoded by asd (VC_2036)
   enzyme: aspartate-semialdehyde dehydrogenase [Halomonas elongata DSM 2581], encoded by asd (E1VB58); inhibited by formaldehyde
   enzyme: aspartate-semialdehyde dehydrogenase [Escherichia coli], encoded by asd (b3433); inhibited by glutathione, boric acid, 5,5'-dithio-bis-2-nitrobenzoate, ammonium, Na+, L-2-amino-4-oxo-5-chloropentanoate (competitive), K+, iodoacetate (noncompetitive), p-hydroxymercuribenzoate (noncompetitive), tris, N-ethylmaleimide (noncompetitive), L-cystine; located in cytosol
   enzyme: aspartate semialdehyde dehydrogenase [Bacillus subtilis], encoded by asd (BSU16750)
3. L-aspartate 4-semialdehyde + NAD(P)H + H+ => L-homoserine + NAD(P)+ (EC 1.1.1.3; HOMOSERDEHYDROG-RXN)
   enzyme: homoserine dehydrogenase [Escherichia coli], encoded by thrA (b0002); activated by L-threonine (allosteric), ATP, K+; inhibited by L-2-amino-4-oxo-5-chloropentanoate
   enzyme: homoserine dehydrogenase [Escherichia coli], encoded by metL (b3940); located in cytosol
4. L-homoserine + succinyl-CoA => O-succinyl-L-homoserine + coenzyme A (EC 2.3.1.46; HOMSUCTRAN-RXN)
   enzyme: homoserine O-succinyltransferase [Escherichia coli], encoded by metA (b4013); inhibited by iodoacetamide, S-adenosyl-L-methionine (allosteric), diethylpyrocarbonate, L-methionine (allosteric), α-methylmethionine; located in cytosol
5. O-succinyl-L-homoserine + L-cysteine <=> L-cystathionine + succinate + H+ (EC 2.5.1.48; O-SUCCHOMOSERLYASE-RXN)
   enzyme: cystathionine γ-synthase [Saccharomyces cerevisiae], encoded by STR2 (YJR130C)
   enzyme: O-succinylhomoserine(thiol)-lyase [Escherichia coli], encoded by metB (b3939); cofactors: pyridoxal 5'-phosphate; located in cytosol
   enzyme: cystathionine γ-lyase [Helicobacter pylori], encoded by metB (HP_0106)
6. L-cystathionine + H2O => L-homocysteine + pyruvate + ammonium (EC 4.4.1.13; CYSTATHIONINE-BETA-LYASE-RXN)
   enzyme: cystathionine β-lyase [Escherichia coli], encoded by malY (b1622); cofactors: pyridoxal 5'-phosphate; located in cytosol
   enzyme: L-cystathionine β-lyase [Corynebacterium striatum], encoded by metC (Q64HC5); cofactors: pyridoxal 5'-phosphate
   enzyme: cystathionine β-lyase [Saccharomyces cerevisiae], encoded by STR3 (YGL184C); cofactors: pyridoxal 5'-phosphate; located in peroxisomal membrane
   enzyme: cystathionine β-lyase [Escherichia coli], encoded by metC (b3008); cofactors: pyridoxal 5'-phosphate; inhibited by trifluoroalanine (irreversible), L-cysteine (competitive), (2S,3E)-2-amino-4-(2-aminoethoxy)but-3-enoate (competitive); located in cytosol
   enzyme: cystathionine β-lyase [Arabidopsis thaliana], encoded by CBL1 (At3g57050); cofactors: pyridoxal 5'-phosphate; inhibited by (2S,3E)-2-amino-4-(2-aminoethoxy)but-3-enoate
7. 5-methyltetrahydropteroyl tri-L-glutamate + L-homocysteine => tetrahydropteroyl tri-L-glutamate + L-methionine (EC 2.1.1.14; HOMOCYSMET-RXN)
   enzyme: 5-methyltetrahydropteroyltriglutamate:homocysteine S-methyltransferase, gene not recorded (protein methionine synthase)
   enzyme: methionine synthase [Arabidopsis thaliana], encoded by AtMS2 (At3g03780); located in cytosol
   enzyme: cobalamin-independent homocysteine transmethylase [Escherichia coli], encoded by metE (b3829); cofactors: Zn2+; inhibited by EDTA, 5-methyl-tetrahydropteroyl-α-glutamylglutamate, pteroyl-γ-glutamyl-γ-glutamylglutamate (competitive), tetrahydropteroyl-α-glutamylglutamate (competitive); located in cytosol
   enzyme: cobalamin-independent homocysteine transmethylase [Bacillus subtilis], encoded by metE (BSU13180)
   enzyme: cobalamin-independent methionine synthase [Corynebacterium glutamicum], encoded by metE (Cgl1139)
   enzyme: homocysteine methyltransferase [Saccharomyces cerevisiae], encoded by met6 (YER091C)
   enzyme: methionine synthase, gene not recorded; inhibited by phosphate, EDTA
   enzyme: methionine synthase, gene not recorded
   enzyme: cobalamin-independent homocysteine transmethylase [Solanum tuberosum], encoded by StMS1
   enzyme: cobalamin-independent homocysteine transmethylase [Arabidopsis thaliana], encoded by AtMS1; located in cytosol
   enzyme: cobalamin-independent homocysteine transmethylase [Catharanthus roseus], encoded by metE; located in cytosol
8. L-homocysteine + a 5-methyltetrahydrofolate => L-methionine + a tetrahydrofolate (EC 2.1.1.13; HOMOCYSMETB12-RXN)
   enzyme: methionine synthase [Escherichia coli], encoded by metH (b4019); cofactors: methylcob(III)alamin, Zn2+; inhibited by L-methionine, 5,6,7,8-tetrahydrofolate; located in cytosol
   enzyme: methionine synthase [Methanothermobacter thermautotrophicus], encoded by metE (MTBMA_c11710); cofactors: a methylcobamide
   enzyme: methionine synthase [Homo sapiens], encoded by MTR (Q99707); cofactors: methylcob(III)alamin
   enzyme: cob(I)alamin-dependent methionine synthase [Corynebacterium glutamicum], encoded by metH (Q8NQD1)
   enzyme: methionine synthase, gene not recorded; cofactors: methylcob(III)alamin
   enzyme: cobalamin-dependent methionine synthase [Rattus norvegicus], encoded by Mtr
   enzyme: cobalamin-dependent methionine synthase [Phaeobacter inhibens], encoded by PGA1_c13350 (I7EYQ6), PGA1_c13370 (I7EW88), PGA1_c16040 (I7E0U3)
   follows step 6

Genes (28): lysCβ, dapG, thrA, MJ0571, lysC, metL, AK3, yclM, asd, AT1G14810, metA, STR2, metB, malY, metC, STR3, CBL1, AtMS2, metE, met6, StMS1, AtMS1, metH, MTR, Mtr, PGA1_c13350, PGA1_c13370, PGA1_c16040

Identifier: METSYN-PWY
Pathway class: L-methionine De Novo Biosynthesis
Part of: superpathway of S-adenosyl-L-methionine biosynthesis
Sub-pathways: L-homoserine biosynthesis; L-methionine biosynthesis I
Expected taxonomic range: Bacteria
Key reactions: homoserine O-succinyltransferase; O-succinylhomoserine(thiol)-lyase
